Curated chemical-gene interactions, Comparative Toxicogenomics Database
Organism: Homo sapiens

The compound results in increased activity of protein:
- TRPA1 (PMID 30945539)

Compound: 3,5-di-tert-butylphenol (MeSH C000622259)
